A compound

Properties
* Formula: C2H5NO2(C8H12N2O4S)n

Reactions
* Glutathione + this compound <=> Glycine + [Glu(-Cys)]n+1-Gly (R03956, EC 2.3.2.15)

Name of this compound: [Glu(-Cys)]n-Gly
KEGG compound C02471
Also called: Poly(gamma-glutamylcysteine)glycine; (gamma-Glutamylcysteine)n-glycine

Cross-references
* PubChem: 5486
